Phlda3, pleckstrin homology-like domain, family A, member 3 (Rattus norvegicus)

Lipid-related gene in the LIPID MAPS Proteome Database (LMP013511). Gene ID 363989. UniProt Q5PQT7.

Alternate names: pleckstrin homology-like domain family A member 3; TDAG51/Ipl homolog 1;
Map Location: 13q13
Function: p53/TP53-regulated repressor of Akt/AKT1 signaling. Represses AKT1 by preventing AKT1-binding to membrane lipids, thereby inhibiting AKT1 translocation to the cellular membrane and activation. Contributes to p53/TP53-dependent apoptosis by repressing AKT1 activity. Its direct transcription regulation by p53/TP53 may explain how p53/TP53 can negatively regulate AKT1. May act as a tumor suppressor (By similarity)
Similarity: Belongs to the PHLDA3 family
Similarity: Contains 1 PH domain
Subcellular Location: Cytoplasm . Membrane {ECO:0000250}; Peripheral membrane protein .
GO function: phosphatidylinositol-3,4,5-trisphosphate binding (ISS); phosphatidylinositol-3,4-bisphosphate binding (ISS); phosphatidylinositol-3,5-bisphosphate binding (ISS); phosphatidylinositol-3-phosphate binding (ISS); phosphatidylinositol-4,5-bisphosphate binding (ISS); phosphatidylinositol-5-phosphate binding (ISS)
GO process: intrinsic apoptotic signaling pathway in response to DNA damage by p53 class mediator (ISS); negative regulation of protein kinase B signaling (ISS); positive regulation of apoptotic process (ISS)
GO component: cytoplasm (IEA); extracellular vesicular exosome (IEA); plasma membrane (ISS)
Domains: Pleckstrin homology domain; Pleckstrin homology-like domain